enabled by YER039C-A Scer
GO-CAM causal activity model. Organism: Saccharomyces cerevisiae S288C.

Activities:
1. activity of YER039C-A [GO_REF:0000015]
   occurs in: cytosol [PMID 40704575]
   part of: biological_process [GO_REF:0000015]

Gene products: YER039C-A